An enzyme

Reaction
- (2S)-4-acetamido-2-aminobutanoate = L-ectoine + H2O

Reactions in KEGG
- N(gamma)-Acetyldiaminobutyrate <=> H2O + Ectoine (R06979)

Substrates
- (2S)-4-acetamido-2-aminobutanoate

Products
- L-ectoine; H2O

Pathways
- Glycine, serine and threonine metabolism (map00260)
- Metabolic pathways (map01100)
- Microbial metabolism in diverse environments (map01120)

This enzyme is ectoine synthase.
EC 4.2.1.108
Class: Lyases > Carbon-oxygen lyases > Hydro-lyases
Systematic name: (2S)-4-acetamido-2-aminobutanoate (L-ectoine-forming)
Also called: ectC (gene name); N-acetyldiaminobutyrate dehydratase; N-acetyldiaminobutanoate dehydratase; L-ectoine synthase; 4-N-acetyl-L-2,4-diaminobutanoate hydro-lyase (L-ectoine-forming); N4-acetyl-L-2,4-diaminobutanoate hydro-lyase (L-ectoine-forming)

Comment
- Ectoine is an osmoprotectant that is found in halophilic eubacteria. This enzyme is part of the ectoine biosynthesis pathway and only acts in the direction of ectoine formation. cf. EC 3.5.4.44, ectoine hydrolase.

Orthologs
- L-ectoine synthase (ectC, K06720)

History
- EC 4.2.1.108 created 2006, modified 2017

References
- Peters P et al. The biosynthesis of ectoine. FEMS Microbiol Lett 71:157-162 (1990)
- Ono H et al. Characterization of biosynthetic enzymes for ectoine as a compatible solute in a moderately halophilic eubacterium, Halomonas elongata. J Bacteriol 181:91-9 (1999) PMID:9864317
- Kuhlmann AU and Bremer E. Osmotically regulated synthesis of the compatible solute ectoine in Bacillus pasteurii and related Bacillus spp. Appl Environ Microbiol 68:772-83 (2002) PMID:11823218
- Louis P and Galinski EA. Characterization of genes for the biosynthesis of the compatible solute ectoine from Marinococcus halophilus and osmoregulated expression in Escherichia coli. Microbiology 143 ( Pt 4):1141-9 (1997) PMID:9141677
- Schwibbert K et al. A blueprint of ectoine metabolism from the genome of the industrial producer Halomonas elongata DSM 2581 T. Environ Microbiol 13:1973-94 (2011) PMID:20849449
